# Dlst, dihydrolipoamide S-succinyltransferase (E2 component of 2-oxo-glutarate complex) (Rattus norvegicus)

Lipid-related gene in the LIPID MAPS Proteome Database (LMP013172). Gene ID 299201. UniProt Q01205.

Alternate names: dihydrolipoyllysine-residue succinyltransferase component of 2-oxoglutarate dehydrogenase complex, mitochondrial; E2; E2K; OGDC-E2; 2-oxoglutarate dehydrogenase complex component E2; dihydrolipoamide succinyltransferase component of 2-oxoglutarate dehydrogenase complex;
Map Location: 6q31
EC Number: 2.3.1.61
Catalytic Activity: Succinyl-CoA + enzyme N(6)- (dihydrolipoyl)lysine = CoA + enzyme N(6)-(S- succinyldihydrolipoyl)lysine.
Cofactor: Name=(R)-lipoate; Xref=ChEBI:CHEBI:83088; Note=Binds 1 lipoyl cofactor covalently.;
Function: The 2-oxoglutarate dehydrogenase complex catalyzes the overall conversion of 2-oxoglutarate to succinyl-CoA and CO(2). It contains multiple copies of 3 enzymatic components: 2-oxoglutarate dehydrogenase (E1), dihydrolipoamide succinyltransferase (E2) and lipoamide dehydrogenase (E3).
Pathway: Amino-acid degradation; L-lysine degradation via saccharopine pathway; glutaryl-CoA from L-lysine: step 6/6.
Similarity: Belongs to the 2-oxoacid dehydrogenase family
Similarity: Contains 1 lipoyl-binding domain
Subcellular Location: Mitochondrion.
Subunit: Forms a 24-polypeptide structural core with octahedral symmetry.
KEGG pathways: Carbon metabolism; Citrate cycle (TCA cycle); Citrate cycle (TCA cycle, Krebs cycle); Citrate cycle, second carbon oxidation, 2-oxoglutarate => oxaloacetate; Lysine degradation; Lysine degradation, lysine => saccharopine => acetoacetyl-CoA; Metabolic pathways
Reactome pathways: Citric acid cycle (TCA cycle); Lysine catabolism; Metabolism; Metabolism of amino acids and derivatives; Pyruvate metabolism and Citric Acid (TCA) cycle; The citric acid (TCA) cycle and respiratory electron transport
GO function: chaperone binding (IPI); dihydrolipoyllysine-residue succinyltransferase activity (IDA); heat shock protein binding (IPI)
GO process: 2-oxoglutarate metabolic process (IDA); L-lysine catabolic process to acetyl-CoA via saccharopine (IEA); NADH metabolic process (IDA); tricarboxylic acid cycle (IC)
GO component: intracellular membrane-bounded organelle (IDA); mitochondrion (IDA); oxoglutarate dehydrogenase complex (IDA); plasma membrane (IDA)
Domains: 2-oxo acid dehydrogenase, lipoyl-binding site; 2-oxoacid dehydrogenase acyltransferase, catalytic domain; Biotin/lipoyl attachment; Chloramphenicol acetyltransferase-like domain; Dihydrolipoamide succinyltransferase; Single hybrid motif